Organism: Bovine herpesvirus 4 (BoHV-4) (Movar virus)

Member: Beta-1,3-galactosyl-O-glycosyl-glycoprotein beta-1,6-N-acetylglucosaminyltransferase, gene Bo17, UniProt Q80RC7, EC 2.4.1.102, 2.4.1.148, 2.4.1.150
  a 3-O-[beta-D-galactosyl-(1->3)-N-acetyl-alpha-D-galactosaminyl]-L-seryl-[protein] + UDP-N-acetyl-alpha-D-glucosamine = 3-O-{beta-D-galactosyl-(1->3)-[N-acetyl-beta-D-glucosaminyl-(1->6)]-N-acetyl-alpha-D-galactosaminyl}-L-seryl-[protein] + UDP + H(+) [RHEA:56212]
  a 3-O-[beta-D-galactosyl-(1->3)-N-acetyl-alpha-D-galactosaminyl]-L-threonyl-[protein] + UDP-N-acetyl-alpha-D-glucosamine = a 3-O-{beta-D-galactosyl-(1->3)-[N-acetyl-beta-D-glucosaminyl-(1->6)]-N-acetyl-alpha-D-galactosaminyl}-L-threonyl-[protein] + UDP + H(+) [RHEA:56216]
  a beta-D-Gal-(1->4)-beta-D-GlcNAc-(1->3)-beta-D-Gal-(1->4)-beta-D-GlcNAc derivative + UDP-N-acetyl-alpha-D-glucosamine = a beta-D-Gal-(1->4)-beta-D-GlcNAc-(1->3)-[beta-D-GlcNAc-(1->6)]-beta-D-Gal-(1->4)-N-acetyl-beta-D-GlcNAc derivative + UDP + H(+) [RHEA:54820]
  3-O-[N-acetyl-beta-D-glucosaminyl-(1->3)-N-acetyl-alpha-D-galactosaminyl]-L-seryl-[protein] + UDP-N-acetyl-alpha-D-glucosamine = 3-O-[N-acetyl-beta-D-glucosaminyl-(1->3)-[N-acetyl-beta-D-glucosaminyl-(1->6)]-N-acetyl-alpha-D-galactosaminyl]-L-seryl-[protein] + UDP + H(+) [RHEA:56188]
  a 3-O-[N-acetyl-beta-D-glucosaminyl-(1->3)-N-acetyl-alpha-D-galactosaminyl]-L-threonyl-[protein] + UDP-N-acetyl-alpha-D-glucosamine = 3-O-[N-acetyl-beta-D-glucosaminyl-(1->3)-[N-acetyl-beta-D-glucosaminyl-(1->6)]-N-acetyl-alpha-D-galactosaminyl]-L-threonyl-[protein] + UDP + H(+) [RHEA:56192]
  Location: Host Golgi apparatus membrane; Single-pass type II membrane protein

Pathway: protein glycosylation (protein modification) in Bovine herpesvirus 4 (BoHV-4) (Movar virus).
